Toward Understanding the Alginate Catabolism in Microbulbifer sp. ALW1 by Proteomics Profiling
Toward Understanding the Alginate Catabolism in Microbulbifer sp. ALW1 by Proteomics Profiling. Zhipeng Li, et al. Front Bioeng Biotechnol. 2022;10:829428. PMC8967155, F5

Prediction of alginate polysaccharide metabolic pathway of Microbulbifer sp. ALW1. MFS means major facilitator super family. DEH means 4-deoxy-l-erythro-5-hexoseulose urinate. KDPG means 2-keto-3-deoxy-6-phosphate-gluconic acid. KDG means 2-keto-3-deoxy-d-gluconic acid. KdgK means 2-keto-3-deoxygluconate kinase. G-3-P means glyceraldehyde-3-phosphate.
